EC 2.7.1.74, deoxycytidine kinase (SABIO-RK enzyme)
Other names: NTP:deoxycytidine 5'-phosphotransferase; deoxycytidine kinase (phosphorylating); 2'-deoxycytidine kinase; Ara-C kinase; arabinofuranosylcytosine kinase; deoxycytidine-cytidine kinase
Class: Transferases > Transferring phosphorous-containing groups > Phosphotransferases with an alcohol group as acceptor

Reactions measured:
- ATP + Adenosine <-> ADP + AMP
- ATP + Deoxyadenosine <-> ADP + dAMP
- ATP + Deoxyguanosine <-> ADP + dGMP
- NTP + 2'-Deoxycytidine <-> dCMP + NDP
- ATP + 2'-Deoxycytidine <-> ADP + dCMP
- ATP + Cytarabine <-> ADP + 1-beta-D-Arabinofuranosylcytosine 5'-monophosphate
- ATP + Zalcitabine <-> ADP + L-ddCMP
- ATP + L-2'-Deoxycarbocyclic guanosine <-> ADP + L-2'-Deoxycarbocyclic guanosine 5'-phosphate
- ATP + D-2'-Deoxycarbocyclic guanosine <-> ADP + D-2'-Deoxycarbocyclic guanosine 5'-phosphate
- ATP + Vidarabine <-> ADP + 9-beta-D-Arabinofuranosyladenine 5'-monophosphate
- GTP + 2'-Deoxycytidine <-> dCMP + GDP
- CTP + 2'-Deoxycytidine <-> dCMP + CDP
- ATP + Cytidine <-> ADP + CMP
- ATP + Gemcitabine <-> ADP + Gemcitabine monophosphate